Mechanisms that establish a link between periodontitis and cardiovascular disease
Periodontitis and cardiovascular diseases: bridging the gap through mitochondrial dysfunction. Weiquan Li, et al. Front Oral Health. 2026 Apr 28;7(NA). PMC13160896, F1

Mechanisms that establish a link between periodontitis and cardiovascular disease. Periodontopathogens enter the bloodstream and contribute to cardiovascular disease through several key pathways, including bacterial dissemination, immune imbalance, oxidative stress, and mitochondrial dysfunction (16, 17). (Created in BioRender)
